NGF

Ligands:
1. fasinumab (antibody, binding, selective; pKd 12.7; human)
2. fulranumab (antibody, binding, selective; pKd 11.4; human)
3. tanezumab (antibody, binding, selective; pKd 10.1; human)